Reaction catalysed:
- 4-carboxy-2-hydroxymuconate semialdehyde hemiacetal + NADP(+) = 2-oxo-2H-pyran-4,6-dicarboxylate + NADPH + H(+)
Rhea reactions: 4-carboxy-2-hydroxymuconate semialdehyde hemiacetal + NADP(+) = 2-oxo-2H-pyran-4,6-dicarboxylate + NADPH + H(+) (RHEA:29587)
Pathways recorded on its proteins:
- Secondary metabolite metabolism; lignin degradation (1)

Swiss-Prot proteins (1 in 1 organisms):
- Sphingobium sp. (strain NBRC 103272 / SYK-6): ligC (Q9KWL3)

This is EC 1.1.1.312, 2-hydroxy-4-carboxymuconate semialdehyde hemiacetal dehydrogenase.
Other names: 4-carboxy-2-hydroxymuconate-6-semialdehyde dehydrogenase
Class: Oxidoreductases (EC 1.-.-.-) > Acting on the CH-OH group of donors (EC 1.1.-.-) > With NAD(+) or NADP(+) as acceptor (EC 1.1.1.-)
Comments:
- The enzyme does not act on unsubstituted aliphatic or aromatic aldehydes or glucose; NAD(+) can replace NADP(+), but with lower affinity.
- The enzyme was initially believed to act on 4-carboxy-2-hydroxy-cis,cis-muconate 6-semialdehyde and produce 4-carboxy-2-hydroxy-cis,cis-muconate.
- However, later studies showed that the substrate is the hemiacetal form, and the product is 2-oxo-2H-pyran-4,6-dicarboxylate.
- Formerly EC 1.2.1.45.
